2-methyl-4-chlorophenoxy gamma-butyric acid
Rattus norvegicus, Comparative Toxicogenomics Database, MeSH C008418

Interactions in context:
- [2-amino-3-chloro-1,4-naphthoquinone co-treated with Ziram co-treated with cyromazine co-treated with 2-methyl-4-chlorophenoxy gamma-butyric acid co-treated with pirimicarb co-treated with Thiram] results in increased expression of LEP protein (PMID 29321614)
- [2-amino-3-chloro-1,4-naphthoquinone co-treated with Ziram co-treated with cyromazine co-treated with 2-methyl-4-chlorophenoxy gamma-butyric acid co-treated with pirimicarb co-treated with Thiram] results in decreased expression of LEPR mRNA (PMID 29321614)
- [2-amino-3-chloro-1,4-naphthoquinone co-treated with Ziram co-treated with cyromazine co-treated with 2-methyl-4-chlorophenoxy gamma-butyric acid co-treated with pirimicarb co-treated with Thiram] results in decreased expression of NMB mRNA (PMID 29321614)
- [2-amino-3-chloro-1,4-naphthoquinone co-treated with Ziram co-treated with cyromazine co-treated with 2-methyl-4-chlorophenoxy gamma-butyric acid co-treated with pirimicarb co-treated with Thiram] results in increased expression of NMBR mRNA (PMID 29321614)
- [2-amino-3-chloro-1,4-naphthoquinone co-treated with Ziram co-treated with cyromazine co-treated with 2-methyl-4-chlorophenoxy gamma-butyric acid co-treated with pirimicarb co-treated with Thiram] results in increased expression of NPY1R mRNA (PMID 29321614)
